A KEGG ortholog group

[Pathways]
Oxidative phosphorylation (map00190)
Metabolic pathways (map01100)
Thermogenesis (map04714)
Alzheimer disease (map05010)
Parkinson disease (map05012)
Amyotrophic lateral sclerosis (map05014)
Huntington disease (map05016)
Prion disease (map05020)
Pathways of neurodegeneration - multiple diseases (map05022)
Chemical carcinogenesis - reactive oxygen species (map05208)
Diabetic cardiomyopathy (map05415)

[Modules]
F-type ATPase, eukaryotes (M00158)

Name of this ortholog: F-type H+-transporting ATPase subunit d
KEGG ortholog K02138
Symbol: ATPeF0D, ATP5H, ATP7

[Genes in model organisms]
Homo sapiens (human): ATP5PD
Mus musculus (house mouse): Atp5pd
Drosophila melanogaster (fruit fly): ATPsynD
Caenorhabditis elegans (nematode): atp-5
Saccharomyces cerevisiae (budding yeast): ATP7
Arabidopsis thaliana (thale cress): ATPQ
Rattus norvegicus (rat): Atp5pd, Atp5pdl1
Danio rerio (zebrafish): atp5pd
Schizosaccharomyces pombe (fission yeast): atp7
Oryza sativa japonica (Japanese rice): 4345839

[Cross-references]
TC: 3.A.2.1

[References]
Motojima K and Imanaka T. cDNA cloning for and preparation of antibodies against subunit d of H(+)-ATP synthase in rat mitochondria. Biochem Biophys Res Commun 182:1130-8 (1992) PMID:1531750
